Pathway figure: Exosome-derived noncoding RNAs in gastric cancer: functions and clinical applications
Paper: Exosome-derived noncoding RNAs in gastric cancer: functions and clinical applications. Xiao-Huan Tang, et al. Mol Cancer. 2021;20:99. PMC8323226, F5
Text mining of the figure suggests these Homo sapiens genes: CD80, CD86, IFNR, CD163
Text mining of the figure suggests these Mus musculus genes: Fcr, Cd80, Cd86, Cd163

Caption: Exosomal ncRNA-mediated interactions between macrophages and GC cells. GC cell-derived exosomes promote the M2 polarization of macrophages through the NF-κB signalling pathway. M2 cells promote the progression of GC through exosome-derived miR-21, miR-487a and miR-223. M1 macrophages suppress the proliferation of GC cells through exosome-derived miR-16-5p
